Organism: Aspergillus aculeatus ATCC 16872
Core enzymes: NR-PKS

Genes, in cluster order
- AacuA (ASPACDRAFT_1882742; XP_020053323.1): ABC transporter AacuA
- AacuB (ASPACDRAFT_33567; XP_020053322.1): transcription factor AacuB
- AacuC (ASPACDRAFT_63291; XP_020053321.1): FAD-dependent monooxygenase AacuC
- AacuD (ASPACDRAFT_46505; XP_020053320.1): short-chain dehydrogenase/reductase AacuD
- AacuE (ASPACDRAFT_33648; XP_020053319.1): cytochrome P450 monooxygenase AacuE
- AacuF (ASPACDRAFT_33906; XP_020053318.1): short-chain dehydrogenase/reductase AacuF
- AacuG (ASPACDRAFT_63287; XP_020053317.1): anthrone oxygenase AacuG
- AacuH (ASPACDRAFT_46501; XP_020053316.1): dioxygenase AacuH
- AacuI (ASPACDRAFT_19232; XP_020053315.1): short-chain dehydrogenase/reductase AacuI
- AacuJ (ASPACDRAFT_124948; XP_020053314.1): hypothetical protein AacuJ
- AacuK (ASPACDRAFT_46498; XP_020053313.1): dehydratase AacuK
- AacuL (ASPACDRAFT_33832; XP_020053312.1): polyketide synthase AacuL
- AacuM (ASPACDRAFT_33688; XP_020053311.1): metallo-beta-lactamase-like thioesterase AacuM
- AacuN (ASPACDRAFT_33537; XP_020053310.1): short-chain dehydrogenase/reductase AacuN
- AacuO (ASPACDRAFT_46494; XP_020053309.1): isomerase AacuO
- AacuP (ASPACDRAFT_46493; XP_020053308.1): isomerase AacuP
- AacuQ (ASPACDRAFT_46492; XP_020053307.1): methyltransferase AacuQ
- AacuR (ASPACDRAFT_63277; XP_020053306.1): transcription factor AacuR
- AacuS (ASPACDRAFT_1859048; XP_020053305.1): transcriptional coactivator AacuS

References: PMID 30996871, doi:10.1039/c8sc05126g

The cluster makes secalonic acids (FunBGCs FBGC00027).